Creb5 (MGI:MGI:2443973)
Organism: Mus musculus
Type: Gene Ontology causal activity model

Annotated activities:
- Creb5 has DNA-binding transcription activator activity, RNA polymerase II-specific; input Pparg; occurs in SO:0001668 [direct assay: PMID 19948881]
- Creb5 acts causally upstream of or within positive regulation of transcription by RNA polymerase II [genetic interaction: PMID 19948881]
- Creb5 acts causally upstream of or within fat cell differentiation (occurs in embryo; results in acquisition of features of fibroblast) [genetic interaction: PMID 19948881]
- Creb5 acts causally upstream of or within adipose tissue development (results in development of white fat) [genetic interaction: PMID 19948881]
Other statements:
- Creb5 (located in nucleus) [direct assay: PMID 19948881]